ModelSEED model template for microbial. Each reaction is followed by the functional roles that bring it into a model.

NADP + Palmitoyl-CoA <=> NADPH + H+ + (2E)-Hexadecenoyl-CoA (rxn00945; conditional)
H2O + Palmitoyl-CoA <=> CoA + H+ + Palmitate (rxn00943; conditional)
NADP + Octanoyl-CoA <=> NADPH + H+ + (2E)-Octenoyl-CoA (rxn02678; conditional)
NADP + Lauroyl-CoA <=> NADPH + H+ + (2E)-Dodecenoyl-CoA (rxn02719; conditional)
NADP + Myristoyl-CoA <=> NADPH + H+ + (2E)-Tetradecenoyl-CoA (rxn02802; conditional)
NADP + Decanoyl-CoA <=> NADPH + H+ + (2E)-Decenoyl-CoA (rxn03252; conditional)
NADPH + H+ + (2E)-Hexenoyl-CoA <=> NADP + Hexanoyl-CoA (rxn04793; conditional)
Acetyl-CoA + Acyl-CoA <=> CoA + 3-Oxoacyl-CoA (rxn05831; conditional)
NAD + (S)-3-Hydroxyacyl-CoA <=> NADH + H+ + 3-Oxoacyl-CoA (rxn06037; conditional)
  requires: long-chain-3-hydroxyacyl-CoA dehydrogenase (EC 1.1.1.211) OR 3-hydroxyacyl-CoA dehydrogenase (EC 1.1.1.35)
NADP + (R)-3-Hydroxyacyl-CoA <=> NADPH + H+ + 3-Oxoacyl-CoA (rxn06038; conditional)
  requires: acetoacetyl-CoA reductase (EC 1.1.1.36)
(S)-3-Hydroxyacyl-CoA <=> H2O + trans-2-Enoyl-CoA (rxn06216; conditional)
NADPH + 2 H+ + trans-2-Enoyl-CoA <=> NADP + Long-chain acyl-CoA (rxn16287; conditional)
H2O + Long-chain acyl-CoA <=> CoA + 2 H+ + Higher fatty acid (rxn16288; conditional)
H+ + Malonyl-CoA + Acyl-CoA => CoA + CO2 + 3-Oxoacyl-CoA (rxn16256; conditional)

Name of this pathway: Fatty acid elongation